S-phase entry cyclin-6 (CLB6, UniProt P32943)

Organism: Saccharomyces cerevisiae S288C

Function:
B-type cyclin involved in DNA replication during S phase; activates Cdc28p to promote initiation of DNA synthesis; functions in formation of mitotic spindles along with Clb3p and Clb4p; most abundant during late G1; CLB6 has a paralog, CLB5, that arose from the whole genome duplication. - Yeast Genome

Regulation:
Phosphorylated protein SIC1 inhibits (-) S-phase entry cyclin-6